MNXR123426: reaction in the MetaNetX namespace

Reaction: flavuxanthin (MNXM164773) = decaprenoxanthin (MNXM737120)
Mass and charge balanced.
EC numbers: 5.5.1.M9

The same reaction in each source database:
- MetaCyc RXN18HP-6: flavuxanthin => decaprenoxanthin
- ModelSEED rxn44742: flavuxanthin = (2R,6R,2'R,6'R)-decaprenoxanthin
